triphenyltin chloride
Xenopus laevis, Comparative Toxicogenomics Database, MeSH C012594

Interactions in context:
- triphenyltin chloride inhibits the reaction [[6-fluorotestosterone co-treated with Norgestrel] binds to and results in increased activity of AR.L protein] (PMID 33049310)
- triphenyltin chloride binds to and results in increased activity of ESR1.L protein (PMID 33049310)
